# Cit (citron)

Organism: Mus musculus
Source: PhosphoSitePlus regulatory sites

Modified sites with a known effect (2):
- Y1237 phosphorylation: TERSDLEyQLENIQV | function: molecular association, regulation | process: cell cycle regulation | protein binding: RHOA (induced) | note: prevents the completion of cytokinesis | PMID 27551053
- Y1246 phosphorylation: LENIQVLySHEKVKM | function: molecular association, regulation | process: cell cycle regulation | protein binding: RHOA (induced) | note: prevents the completion of cytokinesis | PMID 27551053

Protein type: EC 2.7.11.1; KINASE; Kinase, protein; Protein kinase, AGC; Protein kinase, Ser/Thr (non-receptor)
UniProt: P49025
